# accessory colonization factor AcfB
KEGG ortholog K10937
Symbol: acfB

[Pathways]
- Biofilm formation - Vibrio cholerae (map05111)
